Data on one enzyme class from the literature (BRENDA) (part 5 of 30)
Reaction: [a protein]-serine/threonine phosphate + H2O = [a protein]-serine/threonine + phosphate

Natural substrates and products (continued):
- phosphorylated glycogen phosphorylase a + H2O -> glycogen phosphorylase a + phosphate (inactivation of the substrate enzyme, overview); Homo sapiens [Volpe 2009]
- phosphorylated H2AX + H2O -> H2AX + phosphate (the Pph3p complex is required for dephosphorylation of H2AX, Pph21p (PP2Ac ortholog) is not involved in H2AX dephosphorylation); Saccharomyces cerevisiae, Saccharomyces cerevisiae AY925 [Vazquez-Martin 2008]
- phosphorylated High mobility group box 1 protein + H2O -> High mobility group box 1 protein + phosphate; Mus musculus [Taira 2013]
- phosphorylated histone deacetylase 3 + H2O -> histone deacetylase 3 + phosphate (PP4 regulates histone deacetylase 3, HDAC3, activity by dephosphorylation of Ser424, and by direct protein-protein interaction of active PP4 which is complexed with HDAC3 via the N-terminus of the deacetylase, PP4 is the limiting factor and is not saturating in the complex in vivo); Homo sapiens [Zhang 2005b]
- phosphorylated histone deacetylase 3 + H2O -> histone deacetylase 3 + phosphate (dephosphorylation at Ser424, PP4 negatively regulates the activity of histone deacetylase 3 by direct protein-protein interaction also involving the so-repressors N-CoR and SMRT); Homo sapiens [Zhang 2005b]
- phosphorylated IkappaB kinase + H2O -> IkappaB kinase + phosphate (PP2A positively regulates multicomponent Ikappa kinase signaling, eventhough it inhibits its activity by dephosphorylation, positive regulation requires PP2A-IKK complex formation, suppression of the complex formation attenuates IKK T loop phosphorylation and activation, PP2A inhibition attenuates TNFalpha-induced IKK degradation, overview); Mus musculus, Mus musculus C57BL6 [Kray 2005]
- phosphorylated ILK1 + H2O -> ILK1 + phosphate (negative regulation of Wnt signaling); Homo sapiens [Cohen 2004]
- phosphorylated lamban + H2O -> lamban + phosphate; Homo sapiens [Chen 2008b]
- phosphorylated lamban + H2O -> lamban + phosphate (the substrate enzyme regulates the activity of the Ca2+-ATPase pump on the sarcoplasmic reticulum and is a key regulator of both basal contractility and the heart's beta-agonist responses, overview; product: dephosphorylated phospholamban exhibits an inhibitory effect on SERCA2a); Cavia porcellus, Mus musculus, Homo sapiens, Rattus norvegicus [Nicolaou 2009b]
- phosphorylated myosin light chain + H2O -> myosin light chain + phosphate (dephosphorylation at Thr696); Homo sapiens [Vijayan 2005]
- phosphorylated myosin light chain + H2O -> myosin light chain + phosphate (isozyme PP1delta regulates smooth muscle relaxation); Mus musculus, Homo sapiens [Gallego 2005]
- phosphorylated nucleoside-diphosphate kinase + H2O -> nucleoside-diphosphate kinase + phosphate (dephosphorylation of nucleoside-diphosphate kinase leads to loss of enzymatic activity, an efficient mode of posttranslational modification of the enzyme crucial to cellular development. Decreasing order of efficiency: nucleoside-diphosphate kinase from Homo sapiens, nucleoside-diphosphate kinase from Pseudomonas aeruginosa, nucleoside-diphosphate kinase from Escherichia coli, nucleoside-diphosphate kinase from yeast); Pseudomonas aeruginosa [Shankar 1995]
- phosphorylated p38 + H2O -> p38 + phosphate; Homo sapiens [Cohen 2004]
- phosphorylated p38alpha + H2O -> p38alpha + phosphate (mediation of a negative feedback loop of the p38 MAPK-p53 signaling pathway); Homo sapiens [Yamaguchi 2005]
- phosphorylated p53 + H2O -> p53 + phosphate; Mus musculus [Gallego 2005]
- phosphorylated p53 + H2O -> p53 + phosphate (dephosphorylation of Ser15 by PP1, no activity with PP2A, PP1 inhibition leads to hyperphosphorylation of p53, PP1 has regulatory function); Mus musculus, Homo sapiens [Haneda 2004]
- phosphorylated p53 + H2O -> p53 + phosphate (the B56-containing PP2A acts partly through p53 suppressing apoptosis); Drosophila melanogaster [Gallego 2005]
- phosphorylated penicillin-binding protein + H2O -> penicillin-binding protein + phosphate; Enterococcus faecium, Enterococcus faecium D344S [Sacco 2014]
- phosphorylated phosphoenolpyruvate carboxylase + H2O -> phosphoenolpyruvate carboxylase + phosphate; Zea mays [Dong 2001]
- phosphorylated phosphorylase kinase + H2O -> phosphorylase kinase + phosphate (isozyme PP1 preferentially dephosphorylates the beta-subunit of phosphorylase kinase, isozyme PP2 preferentially dephosphorylates the alpha-subunit of phosphorylase kinase); Homo sapiens [Wang 2008c]
- phosphorylated pRb protein + H2O -> pRb protein + phosphate (ceramide prevents retinoblastoma gene product pRb protein hyperphosphorylation by PP1 activation, nerve growth factor deprivation in sympathetic neurons leads to inhibition of PP1 and hyperphosphorylation of pRb protein); Rattus norvegicus [Plummer 2005]
- phosphorylated protein kinase Hs11 + H2O -> protein kinase Hs11 + phosphate (contributes to its delocalization and destruction); Saccharomyces cerevisiae [Hilioti 2004]
- phosphorylated Prz1 + H2o -> Prz1 + phosphate (induction of calcineurin itself and the Pmc1 CXa2+ ATPase); Schizosaccharomyces pombe [Hilioti 2004]
- phosphorylated Raf-1 kinase + H2O -> Raf 1 kinase + phosphate (phosphatase 2A dephosphorylates Raf-1 Ser259 in response to mitogens); Mus musculus, Homo sapiens [Kilili 2010]
- phosphorylated Raf1 + H2O -> Raf-1 + phosphate; Homo sapiens [Adams 2005]
- phosphorylated rhodopsin + H2O -> rhodopsin + phosphate; Homo sapiens [Cohen 2004]
- phosphorylated RNA polymerase II + H2O -> RNA polymerase II + phosphate; Homo sapiens [Cohen 2004]
- phosphorylated securin + H2O -> securin + phosphate; Homo sapiens [Li 2009]
- phosphorylated serine/threonine protein kinase + H2O -> serine/threonine protein kinase + phosphate; Enterococcus faecium, Enterococcus faecium D344S [Sacco 2014]
- phosphorylated spliceosome-associated protein 155 + H2O -> spliceosome-associated protein 155 + phosphate (i.e. Sap155, a U2 small nuclear ribonucleoprotein particle component. nuclear inhibitor of PP1, i.e. NIPP1, a major PP1 interactor in the vertebrate nucleus, recruits PP1 to Sap155); Homo sapiens [Tanuma 2008]
- phosphorylated Tcn1/Crz1 + H2O -> Tcn1/Crz1 + phosphate (promotes its translocation into the nucleus and exposure of a transcription activation domain); Saccharomyces cerevisiae [Hilioti 2004]
- Rad53p + H2O -> ? (a complex of Pph3p and Psy2p may dephosphorylate Rad53p after it has been activated and phosphorylated in response to methylmethanesulfonate, but a cisplatin-induced activation and phosphorylation of Rad53p may require a complex of Pph3, Psy4p and Psy2p for dephosphorylation); Saccharomyces cerevisiae, Saccharomyces cerevisiae AY925 [Vazquez-Martin 2008]

Substrates and products:
- GST-tagged PGAM5 does not dephosphorylate phospho-Tyr peptides (like END-pYINASL or DADEpYLIPQQG); Drosophila melanogaster, Caenorhabditis elegans [Takeda 2009]
- HLH-11, a member of basic helix-loop-helix proteins, binds to calcineurin catalytic subunit Tax-6, probably regulating TAX-6 as a transcription factor and/or a functional regulator. HLH-11 is involved in regulation of many developmental processes such as cell proliferation and differentiation, sex determination and myogenesis, HLH-11 deletion phenotype, overview; Caenorhabditis elegans [Lee 2009]
- MKP-5 does not dephosphorylate ERK; Homo sapiens [Pulido 2008]
- PAPP2C indirectly mediates the dephosphorylation of phytochrome-interacting factor 3 via the dephosphorylation of phytochromes; Arabidopsis thaliana [Phee 2008]
- PP2A dephosphorylates all four 14-3-3 binding sites in the class IIa histone deacetylase 7, PP2A constitutively dephosphorylates histone deacetylase 7 to control its biological functions as a regulator of T cell apoptosis and endothelial cell functions; Homo sapiens [Martin 2008]
- PP2A is a multifunctional enzyme, direct interaction with the adenovirus E4orf4 protein via the regulatory subunit; Saccharomyces cerevisiae [Koren 2004]
- PP2A potently dephosphorylates the mitotic protein monoclonal 2 site on topoisomerase II alpha; Homo sapiens [Escargueil 2007]
- PP4 interacts with the TNFalpha-inducible insulin receptor substrate-4, IRS-4, the interaction is increased after TNFalpha-stimulation; Homo sapiens [Mihindukulasuriya 2004]
- PphC displays low preference for pSer/pThr/pTyr peptides, the minimal activity against phosphopeptides is in contrast to the ability of PphC to dephosphorylate the pSer-containing protein substrate beta-casein. PphC may require additional residues for substrate recognition and/or binding that are not present in the phosphopeptides; Escherichia coli, Escherichia coli MG1655 [Rajagopalan 2018]
- SP-PTP possesses a tyrosine phosphatase activity that varies based on the type of substrates and reaction conditions. Enzyme SP-PTP also possesses Ser/Thr phosphatase activity dephosphorylating the autophosphorylated SP-STKK, i.e. the kinase domain of kinase SP-STK; Streptococcus pyogenes serotype M1, Streptococcus pyogenes serotype M28, Streptococcus pyogenes serotype M28 MGAS6180 [Kant 2015]
- although the specificity of the PP1 catalytic domains is low, PP1 dephosphorylates its substrates with high specificity. To achieve this, PP1 interacts with more than 100 distinct regulatory subunits, namely, inhibitory proteins that potently inhibit phosphatase activity by binding and blocking the active site, and targeting proteins, proteins that localize PP1 to distinct regions of the cell while also directly modulating PP1-substrate interactions. Many PP1 targeting subunits, such as NIPP1, enhance the binding of specific substrates. PP1 substrates bind directly to enzyme PP1, bind to other domains that are part of the PP1 regulatory proteins to enhance dephosphorylation or are dephosphorylated because PP1 is localized in proximity to the substrate via its targeting proteins; Homo sapiens [Peti 2015]
- calcineurin is regulated by calcium, which is required for activation. Calcineurin binds directly to its substrates via protein interaction motifs that are also used by regulatory proteins; Homo sapiens [Peti 2015]
- dephosphorylates protein kinase C alpha/betaII on threonine 638/641; Homo sapiens [Kitatani 2007]
- dephosphorylates the endotoxic lipopolysaccharide of Escherichia coli 055B5; Saccharomyces boulardii (nom. inval.) [Buts 2006]
- direct interaction between the N terminus of Rattus norvegicus adenylyl cyclase AC8 and the active catalytic subunit of PP2A activates the dephosphorylation activity; Mus musculus, Homo sapiens [Crossthwaite 2006]
- enzyme PP2A is a major tau and MAP2 phosphatase, but it can only dephosphorylate these phospho-MAPs when they are not bound to microtubules; Homo sapiens [Hoffman 2017]
- enzyme PrpC has phosphatase activity in vitro, being able to dephosphorylate the artificial substrate 4-nitrophenyl phosphate, and phospho-Ser/Thr residues in peptides, as well as phospho-alpha-casein; Mycoplasmopsis synoviae, Mycoplasmopsis synoviae 53 [Menegatti 2015]
- human protein VHR is a dual specificity protein phosphatase 3, that also exhibits tyrosine phosphatase activity, EC 3.1.3.48; Homo sapiens [Hengge 2015]
- kinesin-8 KIF18A interacts with protein phosphatase 1; Homo sapiens [De Wever 2014]
- laforin shows diminished in vitro dephosphorylation of p-nitrophenyl phosphate in the presence of glucose polymers; Homo sapiens [Pulido 2008]
- little activity is observed with 4-nitrophenyl sulfate and 4-nitrophenyl thiophosphate; Homo sapiens [McWhirter 2008]
- malin is an E3 ubiquitin ligase that promotes the degradation of laforin; Homo sapiens [Pulido 2008]
- myosin phosphatase targeting subunit MYPT1 increases myosine specificity of PP1, interaction and binding structure, overview; Gallus gallus [Terrak 2004]
- no activity on p-nitrophenyl phosphate, when assayed at pH 7.5 or at pH 10.5; Bos taurus [Nakai 1974]
- no activity on phosphoserine substrates; Homo sapiens [Kochinyan 2007]
- no activity with RRAYVA, ENDYINASL, DADEYLIPQQG, DPVARTSPLQT, PIMPASPQKGH, and EVFCFSQRRKE; Homo sapiens [Wilkins 2014]
- no activity with TEVGKRI(pY)RLVGDKN; Sulfolobus acidocaldarius, Sulfolobus acidocaldarius ATCC 33909 [Reimann 2013]
- no activity with p-nitrophenyl phosphate; Pseudomonas aeruginosa [Shankar 1995]
- phosphothreonine-containing peptides with the sequence pTXpY are physiological substrates; Homo sapiens [Yamaguchi 2006]
- residues at 97-201 are essential for bovine retina CaN subunit A phosphatase activity; Bos taurus [Zuo 2010]
- substrate specificity of PP2A isozymes; Homo sapiens [Thelin 2005]
- substrate specificity of isozyme PP2Cdelta, overview; Homo sapiens [Yamaguchi 2005]
- the different serine/threonine protein phosphatases are associated to a variety of other proteins, e.g. PP1 has about 50 associated proteins, PP5 contains an extended N-terminal domain with three tetratricopeptide repeat, TPR, motifs which possesses autoinhibitory function and are important for interaction with other proteins; Homo sapiens [Gallego 2005]
- the enzyme is a dual-specificity Ser/Thr/Tyr phosphatase also exhibiting the activity of EC 3.1.3.48; Escherichia coli [Janczarek 2018]
- the enzyme performs metal-mediated substrate hydrolysis; Homo sapiens [Swingle 2004]
- the enzyme preforms dephosphorylation of phosphoserine, phosphothreonine, and also phosphotyrosine residues; Salmonella enterica [Lai 2005]
- the enzyme shows dual specificity, protein tyrosine/serine/threonine phosphatase activity; Thermococcus kodakarensis, Thermococcus kodakarensis JCM 12380, Thermococcus kodakarensis ATCC BAA-918 [Yun 2018]
- 14-3-3epsilon phosphoprotein + H2O -> 14-3-3epsilon protein + phosphate; Mus musculus [Traweger 2008]
- 4-methylumbelliferyl phosphate + H2O -> 4-methylumbelliferone + phosphate; Busycotypus canaliculatus [Brooks 1996]
- 4-nitrophenyl methylphosphonate + H2O -> 4-nitrophenol + methylphosphonate; Homo sapiens [McWhirter 2008]
- 4-nitrophenyl phosphate + H2O -> 4-nitrophenol + phosphate; Synechocystis sp., Salmonella enterica, Mycobacterium tuberculosis, Homo sapiens, Caenorhabditis elegans, Bos taurus, Sulfolobus acidocaldarius, Sulfolobus acidocaldarius MW001, Sulfolobus acidocaldarius ATCC 33909, Saccharomyces cerevisiae, Enterococcus faecium, Enterococcus faecium D344S, Leishmania major, Streptococcus pyogenes serotype M1, Streptococcus pyogenes serotype M28 [Li 2005, Lai 2005, Pullen 2004, Xie 2006, Xie 2009, McWhirter 2008, Kelker 2009, Qadota 2008, Zuo 2010, Reimann 2013, Rubiolo 2012, Shim 2014, Sacco 2014, Norris-Mullins 2014, Li 2018, Kant 2015]
- 6,8-difluoro-4-methylumbelliferyl phosphate + H2O -> 6,8-difluoro-4-methylumbelliferone + phosphate; Homo sapiens, Pseudomonas aeruginosa, Thermococcus kodakarensis, Thermococcus kodakarensis JCM 12380, Thermococcus kodakarensis ATCC BAA-918 [Codreanu 2006, Hsu 2008, Yun 2018]
- [a peptide]-serine/threonine phosphate + H2O -> [a peptide]-serine/threonine + phosphate; Pyrodictium abyssi, Pyrodictium abyssi TAG11 [Mai 1998]
- [alpha-casein]-serine/threonine phosphate + H2O -> [alpha-casein]-serine/threonine + phosphate; Mycoplasmopsis synoviae [Menegatti 2015]
- [casein]-serine/threonine phosphate + H2O -> [casein]-serine/threonine + phosphate; Escherichia coli [Janczarek 2018]
- [CwlM]-serine/threonine phosphate + H2O -> [CwlM]-serine/threonine + phosphate (in vitro substrate His-/SUMO-tagged CwlMMtb); Mycobacterium tuberculosis, Mycolicibacterium smegmatis, Mycobacterium tuberculosis H37Rv, Mycobacterium tuberculosis ATCC 25618 [Shamma 2022]
- [FhaA]-serine/threonine phosphate + H2O -> [FhaA]-serine/threonine + phosphate (in vitro substrate His-tagged FhaAMtb); Mycobacterium tuberculosis, Mycolicibacterium smegmatis, Mycobacterium tuberculosis H37Rv, Mycobacterium tuberculosis ATCC 25618 [Shamma 2022]
- [MAP1B protein]-serine/threonine phosphate + H2O -> [MAP1B protein]-serine/threonine + phosphate; Homo sapiens [Hoffman 2017]
- [myelin basic protein]-serine/threonine phosphate + H2O -> [myelin basic protein]-serine/threonine + phosphate; Enterococcus faecium, Escherichia coli [Janczarek 2018]
- [PAK1]-serine phosphate + H2O -> [PAK1]-serine + phosphate (dephosphorylation at Ser144); Homo sapiens [Li 2018]
- [PknA]-serine/threonine phosphate + H2O -> [PknA]-serine/threonine + phosphate; Mycobacterium tuberculosis, Mycolicibacterium smegmatis, Mycobacterium tuberculosis H37Rv, Mycobacterium tuberculosis ATCC 25618 [Shamma 2022]
- [PknA]-serine/threonine phosphate + H2O -> [PknA]-serine/threonine + phosphate (substrate is a serine/threonine protein kinase involved in cell signaling, cell growth and division, cell survival); Mycobacterium tuberculosis, Mycobacterium tuberculosis H37Rv [Janczarek 2018]
- [PknB]-serine/threonine phosphate + H2O -> [PknB]-serine/threonine + phosphate; Mycobacterium tuberculosis, Mycolicibacterium smegmatis, Mycobacterium tuberculosis H37Rv, Mycobacterium tuberculosis ATCC 25618 [Shamma 2022]
- [protein DivIVA]-serine/threonine phosphate + H2O -> [protein DivIVA]-serine/threonine + phosphate (a protein substrate of Ser/Thr protein kinase (StkP), as recombinant FLAG-tagged protein); Streptococcus pneumoniae serotype 4, Streptococcus pneumoniae serotype 4 TIGR4, Streptococcus pneumoniae serotype 4 Rx1, Streptococcus pneumoniae serotype 4 ATCC BAA-334 [Ulrych 2016]
- [protein I-1]-serine/threonine phosphate + H2O -> [protein I-1]-serine/threonine + phosphate (substrate is a regulatory subunit I-1 (PPP1R1A) of phosphatase PP1); Homo sapiens [Heijman 2017]
- [protein Jag]-serine/threonine phosphate + H2O -> [protein Jag]-serine/threonine + phosphate (i.e. EloR or Spr1851 protein, a cytoplasmic protein and putative RNA-binding protein); Streptococcus pneumoniae serotype 4, Streptococcus pneumoniae serotype 4 TIGR4, Streptococcus pneumoniae serotype 4 Rx1, Streptococcus pneumoniae serotype 4 ATCC BAA-334 [Ulrych 2016]
- [protein LocZ]-serine/threonine phosphate + H2O -> [protein locZ]-serine/threonine + phosphate (a protein substrate of Ser/Thr protein kinase (StkP), as recombinant FLAG-tagged protein); Streptococcus pneumoniae serotype 4, Streptococcus pneumoniae serotype 4 TIGR4, Streptococcus pneumoniae serotype 4 Rx1, Streptococcus pneumoniae serotype 4 ATCC BAA-334 [Ulrych 2016]
- [protein PII]-serine/threonine phosphate + H2O -> [protein PII]-serine/threonine + phosphate (the substrate is a protein involved in nitrogen assimilation); Synechocystis sp. PCC 6803 [Janczarek 2018]
- [protein]-L-serine phosphate + H2O -> [protein]-L-serine + phosphate (the enzyme dephosphorylates phosphoseryl residues in casein, mixed histones, and phosphorylase a, but not phosphotyrosyl residues in reduced, carboxyamidomethylated and maleylated lysozyme); Haloferax volcanii [Oxenrider 1993]
- [VAV2]-threonine phosphate + H2O -> [VAV2]-threonine + phosphate (dephosphorylation at Thr423); Homo sapiens [Li 2018]
- [Wag31]-serine/threonine phosphate + H2O -> [Wag31]-serine/threonine + phosphate (in vitro substrate His-tagged Wag31Mtb); Mycobacterium tuberculosis, Mycolicibacterium smegmatis, Mycobacterium tuberculosis H37Rv, Mycobacterium tuberculosis ATCC 25618 [Shamma 2022]
- a phosphoprotein + H2O -> a protein + phosphate (the enzyme is specific from serinel/threonine-phosphorylated proteins including casein, histone H2a, phosphorylase kinase, or glycogen phosphorylase. The enzyme does not display detectable protein phosphatase activity toward a number of tyrosine-phosphorylated substrates); Saccharolobus solfataricus [Kennelly 1993]
- a phosphoprotein + H2O -> dephosphorylated protein + phosphate; Homo sapiens [Tumlin 2009]
- AAApTVA + H2O -> AAATVA + phosphate; Homo sapiens [Wilkins 2014]
- AGPALpSPVPPV + H2O -> AGPALSPVPPV + phosphate; Homo sapiens [Wilkins 2014]

Enzyme: EC 3.1.3.16: protein-serine/threonine phosphatase.

References:
[Brooks 1996] Brooks, S.P.J.; Storey, K.B. Purification and characterization of a protein phosphatase that dephosphorylates pyruvate kinase in an anoxia tolerant animal (1996), Biochem. Mol. Biol. Int., 38, 1223-1234.
[Nakai 1974] Nakai, C.; Thomas, J.A. Properties of a phosphoprotein phosphatase from bovine heart with activity on glycogen synthase, phosphorylase, and histone (1974), J. Biol. Chem., 249, 6459-6467.
[Dong 2001] Dong, L.; Ermolova, N.V.; Chollet, R. Partial purification and biochemical characterization of a heteromeric protein phosphatase 2A holoenzyme from maize (Zea mays L.) leaves that dephosphorylates C4 phosophoenolpyruvate carboxylase (2001), Planta, 213, 379-389.
[Cohen 2004] Cohen, P.T.W Overview of protein serine/threonine phosphatases (2004), Topics in Current Genetics (Arino, J. , Alexander, D. R. Eds. ) Springer, 5, 1-20.
[Hilioti 2004] Hilioti, Z.; Cunningham, K.W. Calcineurin: roles of the Ca2+/calmodulin-dependent protein phosphatase in diverse eukaryotes (2004), Topics in Current Genetics (Arino, J. , Alexander, D. R. Eds. ) Springer, 5, 73-90.
[Shankar 1995] Shankar, S.; Kavanaugh-Black, A.; Kamath, S.; Chakrabarty, A.M. Characterization of a phosphoprotein phosphatase for the phosphorylated form of nucleoside-diphosphate kinase from Pseudomonas aeruginosa (1995), J. Biol. Chem., 270, 28246-28250.
[Plummer 2005] Plummer, G.; Perreault, K.R.; Holmes, C.F.; Posse De Chaves, E.I. Activation of serine/threonine protein phosphatase-1 is required for ceramide-induced survival of sympathetic neurons (2005), Biochem. J., 385, 685-693.
[Yamaguchi 2005] Yamaguchi, H.; Minopoli, G.; Demidov, O.N.; Chatterjee, D.K.; Anderson, C.W.; Durell, S.R.; Appella, E. Substrate specificity of the human protein phosphatase 2Cdelta, Wip1 (2005), Biochemistry, 44, 5285-5294.
[Gallego 2005] Gallego, M.; Virshup, D.M. Protein serine/threonine phosphatases: life, death, and sleeping (2005), Curr. Opin. Cell Biol., 17, 197-202.
[Haneda 2004] Haneda, M.; Kojima, E.; Nishikimi, A.; Hasegawa, T.; Nakashima, I.; Isobe, K. Protein phosphatase 1, but not protein phosphatase 2A, dephosphorylates DNA-damaging stress-induced phospho-serine 15 of p53 (2004), FEBS Lett., 567, 171-174.
[Zhang 2005b] Zhang, X.; Ozawa, Y.; Lee, H.; Wen, Y.D.; Tan, T.H.; Wadzinski, B.E.; Seto, E. Histone deacetylase 3 (HDAC3) activity is regulated by interaction with protein serine/threonine phosphatase 4 (2005), Genes Dev., 19, 827-839.
[Li 2005] Li, R.; Potters, M.B.; Shi, L.; Kennelly, P.J. The protein phosphatases of Synechocystis sp. strain PCC 6803: open reading frames sll1033 and sll1387 encode enzymes that exhibit both protein-serine and protein-tyrosine phosphatase activity in vitro (2005), J. Bacteriol., 187, 5877-5884.
[Swingle 2004] Swingle, M.R.; Honkanen, R.E.; Ciszak, E.M. Structural basis for the catalytic activity of human serine/threonine protein phosphatase-5 (2004), J. Biol. Chem., 279, 33992-33999.
[Mihindukulasuriya 2004] Mihindukulasuriya, K.A.; Zhou, G.; Qin, J.; Tan, T.H. Protein phosphatase 4 interacts with and down-regulates insulin receptor substrate 4 following tumor necrosis factor-alpha stimulation (2004), J. Biol. Chem., 279, 46588-46594.
[Koren 2004] Koren, R.; Rainis, L.; Kleinberger, T. The scaffolding A/Tpd3 subunit and high phosphatase activity are dispensable for Cdc55 function in the Saccharomyces cerevisiae spindle checkpoint and in cytokinesis (2004), J. Biol. Chem., 279, 48598-48606.
[Vijayan 2005] Vijayan, K.V.; Liu, Y.; Sun, W.; Ito, M.; Bray, P.F. The Pro33 isoform of integrin beta3 enhances outside-in signaling in human platelets by regulating the activation of serine/threonine phosphatases (2005), J. Biol. Chem., 280, 21756-21762.
[Kray 2005] Kray, A.E.; Carter, R.S.; Pennington, K.N.; Gomez, R.J.; Sanders, L.E.; Llanes, J.M.; Khan, W.N.; Ballard, D.W.; Wadzinski, B.E. Positive regulation of IkappaB kinase signaling by protein serine/threonine phosphatase 2A (2005), J. Biol. Chem., 280, 35974-35982.
[Thelin 2005] Thelin, W.R.; Kesimer, M.; Tarran, R.; Kreda, S.M.; Grubb, B.R.; Sheehan, J.K.; Stutts, M.J.; Milgram, S.L. The cystic fibrosis transmembrane conductance regulator is regulated by a direct interaction with the protein phosphatase 2A (2005), J. Biol. Chem., 280, 41512-41520.
[Adams 2005] Adams, D.G.; Coffee, R.L., Jr.; Zhang, H.; Pelech, S.; Strack, S.; Wadzinski, B.E. Positive regulation of Raf1-MEK1/2-ERK1/2 signaling by protein serine/threonine phosphatase 2A holoenzymes (2005), J. Biol. Chem., 280, 42644-42654.
[Lai 2005] Lai, S.M.; Le Moual, H. PrpZ, a Salmonella enterica serovar typhi serine/threonine protein phosphatase 2C with dual substrate specificity (2005), Microbiology, 151, 1159-1167.
[Crossthwaite 2006] Crossthwaite, A.J.; Ciruela, A.; Rayner, T.F.; Cooper, D.M. A direct interaction between the N terminus of adenylyl cyclase AC8 and the catalytic subunit of protein phosphatase 2A (2006), Mol. Pharmacol., 69, 608-617.
[Terrak 2004] Terrak, M.; Kerff, F.; Langsetmo, K.; Tao, T.; Dominguez, R. Structural basis of protein phosphatase 1 regulation (2004), Nature, 429, 780-784.
[Pullen 2004] Pullen, K.E.; Ng, H.L.; Sung, P.Y.; Good, M.C.; Smith, S.M.; Alber, T. An alternate conformation and a third metal in PstP/Ppp, the M. tuberculosis PP2C-Family Ser/Thr protein phosphatase (2004), Structure, 12, 1947-1954.
[Escargueil 2007] Escargueil, A.E.; Larsen, A.K. Mitosis-specific MPM-2 phosphorylation of DNA topoisomerase IIalpha is regulated directly by protein phosphatase 2A (2007), Biochem. J., 403, 235-242.
[Codreanu 2006] Codreanu, S.G.; Adams, D.G.; Dawson, E.S.; Wadzinski, B.E.; Liebler, D.C. Inhibition of protein phosphatase 2A activity by selective electrophile alkylation damage (2006), Biochemistry, 45, 10020-10029.
[Yamaguchi 2006] Yamaguchi, H.; Durell, S.R.; Feng, H.; Bai, Y.; Anderson, C.W.; Appella, E. Development of a substrate-based cyclic phosphopeptide inhibitor of protein phosphatase 2Cdelta, Wip1 (2006), Biochemistry, 45, 13193-13202.
[Xie 2006] Xie, X.J.; Xue, C.Z.; Huang, W.; Yu, D.Y.; Wei, Q. The beta12-beta13 loop is a key regulatory element for the activity and properties of the catalytic domain of protein phosphatase 1 and 2B (2006), Biol. Chem., 387, 1461-1467.
[Kochinyan 2007] Kochinyan, S.; Sun, L.; Ghosh, I.; Barshevsky, T.; Xu, J.; Xu, M.Q. Use of intein-mediated phosphoprotein arrays to study substrate specificity of protein phosphatases (2007), Biotechniques, 42, 63-69.
[Kitatani 2007] Kitatani, K.; Idkowiak-Baldys, J.; Hannun, Y.A. Mechanism of inhibition of sequestration of protein kinase C alpha/betaII by ceramide. Roles of ceramide-activated protein phosphatases and phosphorylation/dephosphorylation of protein kinase C alpha/betaII on threonine 638/641 (2007), J. Biol. Chem., 282, 20647-20656.
[Buts 2006] Buts, J.P.; Dekeyser, N.; Stilmant, C.; Delem, E.; Smets, F.; Sokal, E. Saccharomyces boulardii produces in rat small intestine a novel protein phosphatase that inhibits Escherichia coli endotoxin by dephosphorylation (2006), Pediatr. Res., 60, 24-29.
[Phee 2008] Phee, B.K.; Kim, J.I.; Shin, D.H.; Yoo, J.; Park, K.J.; Han, Y.J.; Kwon, Y.K.; Cho, M.H.; Jeon, J.S.; Bhoo, S.H.; Hahn, T.R. A novel protein phosphatase indirectly regulates phytochrome-interacting factor 3 via phytochrome (2008), Biochem. J., 415, 247-255.
[Vazquez-Martin 2008] Vazquez-Martin, C.; Rouse, J.; Cohen, P.T. Characterization of the role of a trimeric protein phosphatase complex in recovery from cisplatin-induced versus noncrosslinking DNA damage (2008), FEBS J., 275, 4211-4221.
[Pulido 2008] Pulido, R.; Hooft van Huijsduijnen, R. Protein tyrosine phosphatases: dual-specificity phosphatases in health and disease (2008), FEBS J., 275, 848-866.
[Xie 2009] Xie, X.J.; Huang, W.; Xue, C.Z.; Wei, Q. The nonconserved N-terminus of protein phosphatase 2B confers its properties to protein phosphatase 1 (2009), IUBMB Life, 61, 178-183.
[McWhirter 2008] McWhirter, C.; Lund, E.A.; Tanifum, E.A.; Feng, G.; Sheikh, Q.I.; Hengge, A.C.; Williams, N.H. Mechanistic study of protein phosphatase-1 (PP1), a catalytically promiscuous enzyme (2008), J. Am. Chem. Soc., 130, 13673-13682.
[Hsu 2008] Hsu, J.L.; Chen, H.C.; Peng, H.L.; Chang, H.Y. Characterization of the histidine-containing phosphotransfer protein B-mediated multistep phosphorelay system in Pseudomonas aeruginosa PAO1 (2008), J. Biol. Chem., 283, 9933-9944.
[Kelker 2009] Kelker, M.S.; Page, R.; Peti, W. Crystal structures of protein phosphatase-1 bound to nodularin-R and tautomycin: a novel scaffold for structure-based drug design of serine/threonine phosphatase inhibitors (2009), J. Mol. Biol., 385, 11-21.
[Qadota 2008] Qadota, H.; McGaha, L.A.; Mercer, K.B.; Stark, T.J.; Ferrara, T.M.; Benian, G.M. A novel protein phosphatase is a binding partner for the protein kinase domains of UNC-89 (obscurin) in Caenorhabditis elegans (2008), Mol. Biol. Cell, 19, 2424-2432.
[Li 2009] Li, H.; Okamoto, K.; Peart, M.J.; Prives, C. Lysine-independent turnover of cyclin G1 can be stabilized by Balpha subunits of protein phosphatase 2A (2009), Mol. Cell. Biol., 29, 919-928.
[Traweger 2008] Traweger, A.; Wiggin, G.; Taylor, L.; Tate, S.A.; Metalnikov, P.; Pawson, T. Protein phosphatase 1 regulates the phosphorylation state of the polarity scaffold Par-3 (2008), Proc. Natl. Acad. Sci. USA, 105, 10402-10407.
[Martin 2008] Martin, M.; Potente, M.; Janssens, V.; Vertommen, D.; Twizere, J.C.; Rider, M.H.; Goris, J.; Dimmeler, S.; Kettmann, R.; Dequiedt, F. Protein phosphatase 2A controls the activity of histone deacetylase 7 during T cell apoptosis and angiogenesis (2008), Proc. Natl. Acad. Sci. USA, 105, 4727-4732.
[Wang 2008c] Wang, B.; Zhang, P.; Wei, Q. Recent progress on the structure of Ser/Thr protein phosphatases (2008), Sci. China C Life Sci., 51, 487-494.
[Takeda 2009] Takeda, K.; Komuro, Y.; Hayakawa, T.; Oguchi, H.; Ishida, Y.; Murakami, S.; Noguchi, T.; Kinoshita, H.; Sekine, Y.; Iemura, S.; Natsume, T.; Ichijo, H. Mitochondrial phosphoglycerate mutase 5 uses alternate catalytic activity as a protein serine/threonine phosphatase to activate ASK1 (2009), Proc. Natl. Acad. Sci. USA, 106, 12301-12305.
[Volpe 2009] Volpe, G.; Cotroneo, E.; Moscone, D.; Croci, L.; Cozzi, L.; Ciccaglioni, G.; Palleschi, G. A bienzyme electrochemical probe for flow injection analysis of okadaic acid based on protein phosphatase-2A inhibition: an optimization study (2009), Anal. Biochem., 385, 50-56.
[Chen 2008b] Chen, G.; Zhou, X.; Nicolaou, P.; Rodriguez, P.; Song, G.; Mitton, B.; Pathak, A.; Zachariah, A.; Fan, G.C.; Dorn, G.W.; Kranias, E.G. A human polymorphism of protein phosphatase-1 inhibitor-1 is associated with attenuated contractile response of cardiomyocytes to beta-adrenergic stimulation (2008), FASEB J., 22, 1790-1796.
[Tanuma 2008] Tanuma, N.; Kim, S.E.; Beullens, M.; Tsubaki, Y.; Mitsuhashi, S.; Nomura, M.; Kawamura, T.; Isono, K.; Koseki, H.; Sato, M.; Bollen, M.; Kikuchi, K.; Shima, H. Nuclear inhibitor of protein phosphatase-1 (NIPP1) directs protein phosphatase-1 (PP1) to dephosphorylate the U2 small nuclear ribonucleoprotein particle (snRNP) component, spliceosome-associated protein 155 (Sap155) (2008), J. Biol. Chem., 283, 35805-35814.
[Kilili 2010] Kilili, G.K.; Kyriakis, J.M. Mammalian Ste20-like kinase (Mst2) indirectly supports Raf-1/ERK pathway activity via maintenance of protein phosphatase-2A catalytic subunit levels and consequent suppression of inhibitory Raf-1 phosphorylation (2010), J. Biol. Chem., 285, 15076-15087.
[Nicolaou 2009b] Nicolaou, P.; Hajjar, R.J.; Kranias, E.G. Role of protein phosphatase-1 inhibitor-1 in cardiac physiology and pathophysiology (2009), J. Mol. Cell. Cardiol., 47, 365-371.
[Tumlin 2009] Tumlin, J.A.; Roberts, B.R.; Kokko, K.E.; El Minshawy, O.; Gooch, J.L. T-cell receptor-stimulated calcineurin activity is inhibited in isolated T cells from transplant patients (2009), J. Pharmacol. Exp. Ther., 330, 602-607.
[Zuo 2010] Zuo, Y.; Selvakumar, P.; Sharma, R.K. Molecular cloning and biochemical characterization of bovine retina calcineurin (2010), Mol. Cell. Biochem., 333, 73-82.
[Lee 2009] Lee, S.U.; Song, H.O.; Lee, W.; Singaravelu, G.; Yu, J.R.; Park, W.Y. Identification and characterization of a putative basic helix-loop-helix (bHLH) transcription factor interacting with calcineurin in C. elegans (2009), Mol. Cells, 28, 455-461.
[Kennelly 1993] Kennelly, P.J.; Oxenrider, K.A.; Leng, J.; Cantwell, J.S.; Zhao, N. Identification of a serine/threonine-specific protein phosphatase from the archaebacterium Sulfolobus solfataricus (1993), J. Biol. Chem., 268, 6505-6510.
[Oxenrider 1993] Oxenrider, K.A.; Kennelly, P.J. A protein-serine phosphatase from the halophilic archaeon Haloferax volcanii (1993), Biochem. Biophys. Res. Commun., 194, 1330-1335.
[Reimann 2013] Reimann, J.; Esser, D.; Orell, A.; Amman, F.; Pham, T.K.; Noirel, J.; Lindas A.C.; Bernander, R.; Wright, P.C.; Siebers, B.; Albers, S.V. Archaeal signal transduction: impact of protein phosphatase deletions on cell size, motility, and energy metabolism in Sulfolobus acidocaldarius (2013), Mol. Cell. Proteomics, 12, 3908-3923.
[Mai 1998] Mai, B.; Frey, G.; Swanson, R.V.; Mathur, E.J.; Stetter, K.O. Molecular cloning and functional expression of a protein-serine/threonine phosphatase from the hyperthermophilic archaeon Pyrodictium abyssi TAG11 (1998), J. Bacteriol., 180, 4030-4035.
[Rubiolo 2012] Rubiolo, J.A.; Lopez-Alonso, H.; Alfonso, A.; Vega, F.V.; Vieytes, M.R.; Botana, L.M. Characterization and activity determination of the human protein phosphatase 2A catalytic subunit alpha expressed in insect larvae (2012), Appl. Biochem. Biotechnol., 167, 918-928.
[Shim 2014] Shim, E.; Park, S.H. Identification of a novel Ser/Thr protein phosphatase Ppq1 as a negative regulator of mating MAP kinase pathway in Saccharomyces cerevisiae (2014), Biochem. Biophys. Res. Commun., 443, 252-258.
[De Wever 2014] De Wever, V.; Nasa, I.; Chamousset, D.; Lloyd, D.; Nimick, M.; Xu, H.; Trinkle-Mulcahy, L.; Moorhead, G.B. The human mitotic kinesin KIF18A binds protein phosphatase 1 (PP1) through a highly conserved docking motif (2014), Biochem. Biophys. Res. Commun., 453, 432-437.
[Taira 2013] Taira, J.; Kida, Y.; Kuwano, K.; Higashimoto, Y. Protein phosphatase 2A dephosphorylates phosphoserines in nucleocytoplasmic shuttling and secretion of high mobility group box 1 (2013), J. Biochem., 154, 299-308.
[Sacco 2014] Sacco, E.; Cortes, M.; Josseaume, N.; Rice, L.B.; Mainardi, J.L.; Arthur, M. Serine/threonine protein phosphatase-mediated control of the peptidoglycan cross-linking L,D-transpeptidase pathway in Enterococcus faecium (2014), MBio, 5, e01446-14.
[Norris-Mullins 2014] Norris-Mullins, B.; Vacchina, P.; Morales, M.A. Catalytic activity of a novel serine/threonine protein phosphatase PP5 from Leishmania major (2014), Parasite, 21, 25.
[Wilkins 2014] Wilkins, J.; McConnell, C.; Tipton, P.; Hannink, M. A conserved motif mediates both multimer formation and allosteric activation of phosphoglycerate mutase 5 (2014), J. Biol. Chem., 289, 25137-25148 .
[Hengge 2015] Hengge, A.C. Kinetic isotope effects in the characterization of catalysis by protein tyrosine phosphatases (2015), Biochim. Biophys. Acta, 1854, 1768-1775 .
[Peti 2015] Peti, W.; Page, R. Strategies to make protein serine/threonine (PP1, calcineurin) and tyrosine phosphatases (PTP1B) druggable Achieving specificity by targeting substrate and regulatory protein interaction sites (2015), Bioorg. Med. Chem., 23, 2781-2785 .
[Ulrych 2016] Ulrych, A.; Holeckova, N.; Goldova, J.; Doubravova, L.; Benada, O.; Kofronova, O.; Halada, P.; Branny, P. Characterization of pneumococcal Ser/Thr protein phosphatase phpP mutant and identification of a novel PhpP substrate, putative RNA binding protein Jag (2016), BMC Microbiol., 16, 247 .
[Li 2018] Li, H.; Yang, D.; Ning, S.; Xu, Y.; Yang, F.; Yin, R.; Feng, T.; Han, S.; Guo, L.; Zhang, P.; Qu, W.; Guo, R.; Song, C.; Xiao, P.; Zhou, C.; Xu, Z.; Sun, J.P.; Yu, X. Switching of the substrate specificity of protein tyrosine phosphatase N12 by cyclin-dependent kinase 2 phosphorylation orchestrating 2 oncogenic pathways (2018), FASEB J., 32, 73-82 .
[Janczarek 2018] Janczarek, M.; Vinardell, J.M.; Lipa, P.; Karas, M. Hanks-type Serine/threonine protein kinases and phosphatases in bacteria roles in signaling and adaptation to various environments (2018), Int. J. Mol. Sci., 19, 2872-2901 .
[Rajagopalan 2018] Rajagopalan, K.; Dworkin, J. Identification and biochemical characterization of a novel protein phosphatase 2C-like Ser/Thr phosphatase in Escherichia coli (2018), J. Bacteriol., 200, e00225-18 .
[Menegatti 2015] Menegatti, A.C.O.; Vernal, J.; Terenzi, H. The unique serine/threonine phosphatase from the minimal bacterium Mycoplasma synoviae biochemical characterization and metal dependence (2015), J. Biol. Inorg. Chem., 20, 61-75 .
[Heijman 2017] Heijman, J.; Ghezelbash, S.; Wehrens, X.H.T.; Dobrev, D. Serine/threonine phosphatases in atrial fibrillation (2017), J. Mol. Cell. Cardiol., 103, 110-120 .
[Hoffman 2017] Hoffman, A.; Taleski, G.; Sontag, E. The protein serine/threonine phosphatases PP2A, PP1 and calcineurin A triple threat in the regulation of the neuronal cytoskeleton (2017), Mol. Cell. Neurosci., 84, 119-131 .
[Kant 2015] Kant, S.; Agarwal, S.; Pancholi, P.; Pancholi, V. The Streptococcus pyogenes orphan protein tyrosine phosphatase, SP-PTP, possesses dual specificity and essential virulence regulatory functions (2015), Mol. Microbiol., 97, 515-540 .
[Yun 2018] Yun, H.Y.; Lee, J.; Kim, H.; Ryu, H.; Shin, H.C.; Oh, B.H.; Ku, B.; Kim, S.J. Structural study reveals the temperature-dependent conformational flexibility of Tk-PTP, a protein tyrosine phosphatase from Thermococcus kodakaraensis KOD1 (2018), PLoS ONE, 13, e0197635 .
[Shamma 2022] Shamma, F.; Rego, E.H.; Boutte, C.C. Mycobacterial serine/threonine phosphatase PstP is phosphoregulated and localized to mediate control of cell wall metabolism (2022), Mol. Microbiol., 118, 47-60.